N(6)-(4-O-phospho-D-erythrulosyl)-L-lysyl-[protein] (cpd42956) in ModelSEED biochemistry

Formed in:
- D-Erythrose4-phosphate + L-lysyl-[protein] <=> H2O + N(6)-(4-O-phospho-D-erythrulosyl)-L-lysyl-[protein] (rxn48795)
Consumed in:
- H2O + N(6)-(4-O-phospho-D-erythrulosyl)-L-lysyl-[protein] <=> Phosphate + N(6)-(D-erythrulosyl)-L-lysyl-[protein] (rxn48940)